Caption: Melanin biosynthetic pathway of Pyricularia oryzae. Inhibition points of the three groups of melanin biosynthesis inhibitors (MBIs) are shown. 1,3,6,8-THN, 1,3,6,8-tetrahydroxynaphthalene; 1,3,8-THN, 1,3,8-trihydroxynaphthalene; 1,8-DHN, 1,8-dihydroxynaphthalene.
Paper: Biosynthesis and biological function of secondary metabolites of the rice blast fungus Pyricularia oryzae. Takayuki Motoyama, et al. J Ind Microbiol Biotechnol. 2021 Dec;48(9-10):kuab058. PMC8788799, F3
Pathway figure: Biosynthesis and biological function of secondary metabolites of the rice blast fungus Pyricularia oryzae
